7a
Type: protein
Organism: Severe acute respiratory syndrome-related coronavirus
Identifier: P59635
Protein name: ORF7a protein

Targets:
7a (ORF7a protein, Severe acute respiratory syndrome-related coronavirus) up-regulates Apoptosis (phenotype) (indirect). PMID 15564512, PMID 17686858
7a (ORF7a protein, Severe acute respiratory syndrome-related coronavirus) up-regulates Cell_cycle_block (phenotype) (indirect). PMID 16303160
7a (ORF7a protein, Severe acute respiratory syndrome-related coronavirus) up-regulates the activity of p38 (protein family) (indirect). PMID 16378980
7a (ORF7a protein, Severe acute respiratory syndrome-related coronavirus) down-regulates the activity of BCL2L1 by binding. PMID 17428862